Pyoluteorin biosynthetic gene cluster (DoBISCUIT)

Organism: Pseudomonas protegens Pf-5; strain Pf-5

Genes, in cluster order
- pltM (Pyolu_00010, AF081920 1666-158, -): putative halogenase. 3.4 other modification
- pltR (Pyolu_00020, AF081920 2694-1663, -): LysR family transcriptional activator. 4.1 transcriptional regulator
  note: contains N-terminal helix-turn-helix binding motif; PltR
  PMID 10094695: Characterization of the pyoluteorin biosynthetic gene cluster of Pseudomonas fluorescens Pf-5. (J Bacteriol. , 1999) PMID 27148187: The Rare Codon AGA Is Involved in Regulation of Pyoluteorin Biosynthesis in Pseudomonas protegens Pf-5. (Front Microbiol. , 2016) Curator's comment: [PMID: 10094695] pyoluteorin生合成clusterの5'側 pltM-pltGについての論文 pltR: transcriptional regulator @pathway-specific regulator pyoluteorin biosynthesis genes pltB, pltE, and pltFの転写は、pltR mutantでより、wildでのほうが明らかに良い。従って、PltRはリンクしたpyoluteorin合成遺伝子のtranscriptional activatorである。 Related Reference ACC Q6TLK2 PmId PMID 17653674: LysR family factor PltR positively regulates Pyoluteorin production in a pathway-specific manner in Pseudomonas sp. M18. (Sci China C Life Sci. , 2007) PMID 18248796: PltR expression modulated by the global regulators GacA, RsmA, LasI and RhlI in Pseudomonas sp. M18. (Res Microbiol. , 2008) Curator's comment: BLAST id62% Pseudomonas sp. M18_pltR PltR Pseudomonas sp. M18もPyoluteorinを産生する。 --- [PMID: 17653674](2007) abstract pltRの無発現mutant M18TRGはPyoluteorin産生が30%まで減少。 相補でwild-type M18におけるレベルに回復。 pltRの過剰発現は、wild-type M18の13倍のPlt産生を導いた。 PCA (Phenazine-1-carboxylic acid)産生は変化なし。 よってPltRがPlt産生においてpositive regulatorであることが示唆される。 また、mutant M18TRGにおけるPlt-lacZ transcriptional fusionの発現はwild-type M18と比べて明らかに減少し、PltRが転写レベルでPlt生合成遺伝子の発現を調節しうることがさらに証明された。 --- [PMID: 22761817](2012) LysR-type transcriptional regulator PltRがpyoluteorin生合成オペロンpltLABCDEFGを活性化する機構について調査している。 PltR proteinは不可欠なb
- pltL (Pyolu_00030, AF081920 3180-3446, +): peptidyl carrier protein. pyrrole ring moiety; 1.4 Other
  note: similar to acyl carrier proteins
  modules and substrates: 0
  domain order (lower case is inactive): PCP
  PMID 10094695: Characterization of the pyoluteorin biosynthetic gene cluster of Pseudomonas fluorescens Pf-5. (J Bacteriol. , 1999) PMID 11880032: Conversion of L-proline to pyrrolyl-2-carboxyl-S-PCP during undecylprodigiosin and pyoluteorin biosynthesis. (Chem Biol. , 2002) PMID 26340431: Structure and Substrate Sequestration in the Pyoluteorin Type II Peptidyl Carrier Protein PltL. (J Am Chem Soc. , 2015) Curator's comment: [PMID: 10094695](1999) pyoluteorin生合成clusterの5'側 pltM-pltGについての論文 pltL: unknown --- [PMID: 11880032](2002) PltLをクローニング、E.coliで過剰発現。非特異的なB.subtilisのPPTaseであるSfpと共に発現するとholo-PCPが得られた。 holo-PCP(PltL)がPltFによってaminoacylateされることも確認。
- pltA (Pyolu_00040, AF081920 3460-4809, +): FADH2-dependent L-pyrrolyl-PCP halogenase. dichlorination pyrrole ring moiety; 2.2 modification addition of starter unit
  note: contains N-terminal NAD(P)H binding site; PltA
  PMID 10094695: Characterization of the pyoluteorin biosynthetic gene cluster of Pseudomonas fluorescens Pf-5. (J Bacteriol. , 1999) PMID 16162666: Dichlorination of a pyrrolyl-S-carrier protein by FADH2-dependent halogenase PltA during pyoluteorin biosynthesis. (Proc Natl Acad Sci U S A. , 2005) PMID 26416533: Crystal structure of halogenase PltA from the pyoluteorin biosynthetic pathway. (J Struct Biol. , 2015) Curator's comment: [PMID: 10094695](1999) pyoluteorin生合成clusterの5'側 pltM-pltGについての論文 pltA: halogenase @pyrrole chlorination PltA, PltD, and PltMは、二次代謝産物をchlorinateするhalogenase enzymesの新しいクラスに属する。 (fig5では、PKSに取り込まれる前のstarter unit prolineがchlorinateされる経路も示されている。) NADH cofactor bindingに必要な構造を担うmotifをPltAとPltMは持っているが、PltDは持っていない。 pltMはRBSが見当たらず、上流pltRとoverlapもあることから、pltMとpltRは翻訳共役であると考えられる。 pltAを挿入不活化するとpyoluteorin産生されないので、PltAはpyoluteorin合成に必須。 --- [PMID: 16162666](2005) PltAとPltMについて検討した論文。 PltAはpyrrolyl-S-PltLのpyrrole環をdichlorinationを触媒するFADH2-dependent halogenaseである。 先にposition 5で、次にposition 4でchlorinationすることを、HPLCによる中間体の解析で確認している。 PltA活性は、NAD(P)Hを使用してFADH2を産生する異種性のflavin reductaseに依存する。 dichlorinationのメカニズムは、heteroaromatic pyrrole部分のelectron rich C4 and C5による捕獲のためのFAD-4a-OCl中間体形成に関連することが提唱されている。 --- [PMID: 26416533](2015) PltAの結晶構造解析。
- pltB (Pyolu_00050, AF081920 4842-12218, +): polyketide synthase. resorcinol ring moiety; 1.1 PKS
  note: modules 1 and 2; PltB
  modules and substrates: 1 malonyl-CoA; 2 malonyl-CoA
  domain order (lower case is inactive): KS - AT - ACP - KS - AT - kr - ACP
  PMID 10094695: Characterization of the pyoluteorin biosynthetic gene cluster of Pseudomonas fluorescens Pf-5. (J Bacteriol. , 1999) PMID 9434161: Identification and sequence analysis of the genes encoding a polyketide synthase required for pyoluteorin biosynthesis in Pseudomonas fluorescens Pf-5. (Gene. , 1997) Curator's comment: [PMID: 10094695](1999) pyoluteorin生合成clusterの5'側 pltM-pltGについての論文 pltB: polyketide synthase @resorcinol synthesis --- [PMID: 9434161](1997) 先行する同じ著者らのPKS同定論文。 PKS domain構成記載あり。 pyoluteorin PKSは、細菌のtype I PKSで典型的に存在するloading domainを含まない。 pltBはPKS module 1-2をコードする。 module 2のKR domainは触媒活性に必要なNADP(H) binding regionを欠いているためinactive。
- pltC (Pyolu_00060, AF081920 12267-17591, +): polyketide synthase. resorcinol ring moiety; 1.1 PKS
  note: module 3; PltC
  modules and substrates: 3 malonyl-CoA; dh
  domain order (lower case is inactive): KS - AT - KR - ACP
  PMID 10094695: Characterization of the pyoluteorin biosynthetic gene cluster of Pseudomonas fluorescens Pf-5. (J Bacteriol. , 1999) PMID 9434161: Identification and sequence analysis of the genes encoding a polyketide synthase required for pyoluteorin biosynthesis in Pseudomonas fluorescens Pf-5. (Gene. , 1997) Curator's comment: [PMID: 10094695](1999) pyoluteorin生合成clusterの5'側 pltM-pltGについての論文 pltC: polyketide synthase @resorcinol synthesis --- [PMID: 9434161](1997) 先行する同じ著者らのPKS同定論文。 PKS domain構成記載あり。 pltCはPKS module 3をコードする。 DH domainはactive site motifがないのでinactive。 module 3はPKS last moduleだが、C末にTE domainが同定されない。
- pltD (Pyolu_00070, AF081920 17642-19276, +): hypothetical protein. 5.3 uncharacterized protein (biosynthesis involved)
  note: similar to halogenases but no obvious NAD(P)H binding region
  PMID 10094695: Characterization of the pyoluteorin biosynthetic gene cluster of Pseudomonas fluorescens Pf-5. (J Bacteriol. , 1999) Curator's comment: pyoluteorin生合成clusterの5'側 pltM-pltGについての論文 pltD: halogenase @pyrrole chlorination PltA, PltD, and PltMは、二次代謝産物をchlorinateするhalogenase enzymesの新しいクラスに属する。 NADH cofactor bindingに必要な構造を担うmotifをPltAとPltMは持っているが、PltDは持っていないので触媒機能もないと考えられる。 しかし、PltDを破壊するとpyoluteorinは産生されないので、pyoluteorin合成には必要なgeneである。
- pltE (Pyolu_00080, AF081920 19278-20420, +): L-prolyl-PCP dehydrogenase. pyrrole ring moiety; 2.2 modification addition of starter unit; EC 1.3.99.-
  note: PltE
  PMID 10094695: Characterization of the pyoluteorin biosynthetic gene cluster of Pseudomonas fluorescens Pf-5. (J Bacteriol. , 1999) PMID 11880032: Conversion of L-proline to pyrrolyl-2-carboxyl-S-PCP during undecylprodigiosin and pyoluteorin biosynthesis. (Chem Biol. , 2002) Curator's comment: [PMID: 10094695](1999) pyoluteorin生合成clusterの5'側 pltM-pltGについての論文 pltE: acyl-CoA dehydrogenase @pyrrole synthesis PltEは多くのflavin-dependent acyl coenzyme A(acyl-CoA) dehydrogenasesに似ている。 触媒に重要な残基も保存されており、pyoluteorin pathway内のdehydrogenationを触媒する可能性が高い。 --- [PMID: 11880032](2002) pltEをE.coliで過剰発現したPltEの精製はうまくいかなかった。そこでPltEの反応産物を加水分解処理してPCPから外し、HPLCで分離したところ、標準的なpyrrolyl-2-carboxylateに一致するピークを検出。1H-NMRでもこれが標準的なpyrrolyl-2-carboxylateに一致することを確認。HPLCで見られるもうひとつのピークは、加水分解処理による副産物と思われる。 同時に検討されているRedWは精製が可能であり、 ・反応にL-proline、ORF11(PltFに相当)、holo-ORF9(PltLに相当)、ATPが必要なこと、 ・PltEと同じ産物を得ること が確かめられている。
- pltF (Pyolu_00090, AF081920 20417-21913, +): L-proline--PCP ligase L-prolyl-PCP synthetase. pyrrole ring moiety; 1.4 Other
  note: PltF
  modules and substrates: 0
  domain order (lower case is inactive): A
  PMID 10094695: Characterization of the pyoluteorin biosynthetic gene cluster of Pseudomonas fluorescens Pf-5. (J Bacteriol. , 1999) PMID 11880032: Conversion of L-proline to pyrrolyl-2-carboxyl-S-PCP during undecylprodigiosin and pyoluteorin biosynthesis. (Chem Biol. , 2002) Curator's comment: [PMID: 10094695](1999) pyoluteorin生合成clusterの5'側 pltM-pltGについての論文 pltF: acyl-CoA synthetase @precursor activation --- [PMID: 11880032](2002) PltFのATP-[32P]PPi exchange活性測定。 基質としてL-prolineに特異的。 holo-PCP(PltL)がPltFによってaminoacylateされることも確認。
- pltG (Pyolu_00100, AF081920 21917-22699, +): putative thioesterase. 1.4 Other
  note: PltG
  PMID 10094695: Characterization of the pyoluteorin biosynthetic gene cluster of Pseudomonas fluorescens Pf-5. (J Bacteriol. , 1999) Curator's comment: pyoluteorin生合成clusterの5'側 pltM-pltGについての論文 pltG: thioesterase @ termination of resorcinol synthesis pltGによってコードされるputative thioesteraseはたぶんpolyketide組み立ての終結を担う。 PltG内に同定されたthioesteraseに特徴的なmotifは、十分に延伸されたpolyketide基質とPltCのACP domainの間に形成されたthioesterを加水分解することが予測される。 しかしpyoluteorin合成gene clusterの外側境界を同定できていないので、他に候補があるのかもしれない。 Related Reference ACC Q6W5Q5 NITE FR008_00110 PmId PMID 18836004: Selective removal of aberrant extender units by a type II thioesterase for efficient FR-008/candicidin biosynthesis in Streptomyces sp. strain FR-008. (Appl Environ Microbiol. , 2008) Curator's comment: 192nd(Q6W5Q5) 34%, 6e-28 Streptomyces sp. FR-008_fscTE FscTE [FR008_00110]type II thioesterase fscTEはputative type II thioesterase (TEII)をコードする。 fscTE deletionでFR-008/candicidin産生は約90%減。 type I thioesteraseを不活化させたとき、FscTEは成熟伸長したpolyketideの放出を代償することができなかった。 FscTE and TylOのHydrolytic activitiesは、 propionyl-S-N-acetylcysteamine > methylmalonyl-S-N-acetylcysteamine acetyl-S-N-acetylcysteamine > malonyl-S-N-acetylcysteamine したがって、TEII はacyl carrier proteins(ACP)に結合するnon-elongatable residuesを選択的に除去することにより、効果的なpolyketide生合成を維持することが結論付けられる。
- pltZ (Pyolu_00110, AF081920 23376-22705, -): putative TetR family transcriptional regulator. 4.1 transcriptional regulator
  note: putative TetR type transcriptional regulator; similar to pltZ from Pseudomonas sp. M18
  PMID 16269724: Reciprocal regulation of pyoluteorin production with membrane transporter gene expression in Pseudomonas fluorescens Pf-5. (Appl Environ Microbiol. , 2005) Curator's comment: pyoluteorin生合成clusterの3'側 pltZ-orf1についての論文 pltZ: TetR-type transcriptional regulator Pseudomonas sp. strain M18におけるpyoluteorin生合成gene clusterでTetR family transcriptional regulatorであることが示唆されており、そのhomologにあたる。 Related Reference ACC Q6TLJ3 PmId PMID 15033239: Identification and characterization of pltZ, a gene involved in the repression of pyoluteorin biosynthesis in Pseudomonas sp. M18. (FEMS Microbiol Lett. , 2004) Curator's comment: 4th(Q6TLJ3) 75%, 1e-86 Pseudomonas sp. M18_pltZ PltZ pltZの同定、シークエンス、特徴づけ。 pltZ破壊mutantはpyoluteorin産生を4.4倍に拡大。 このpyoluteorin生合成でのpltZのnegative regulationは、multiplied pltZ gene dosage experimentsと pltA'-'lacZ translational fusion analysesによってさらに確かめられた。
- pltI (Pyolu_00120, AF081920 23452-24465, +): putative membrane fusion protein. type I secretion system; 4.3 transport
  note: putative membrane fusion proteins; similar to HlyD
  PMID 16269724: Reciprocal regulation of pyoluteorin production with membrane transporter gene expression in Pseudomonas fluorescens Pf-5. (Appl Environ Microbiol. , 2005) Curator's comment: pyoluteorin生合成clusterの3'側 pltZ-orf1についての論文 pltI: HlyD homolog (membrane fusion protein) pltI or pltJ mutantでpyoluteorin産生は非常に減るが、細胞内部のpyoluterin蓄積が比例して増えるわけではなかった。 よってpyoluteorinの独占的なexporterではなさそう。 pyoluteorinを含んだ培地において、pltI mutantのpopulationsは、pltI+ strainのpopulationsより低い。 pltI and pltJの転写は外因性pyoluteorinによって拡大する。 Related Reference ACC Q4VWD0 PmId PMID 16581203: Identification and characterization of a putative ABC transporter PltHIJKN required for pyoluteorin production in Pseudomonas sp. M18. (Gene. , 2006) Curator's comment: 5th(Q4VWD0) 71%, 1e-128 Pseudomonas sp. M18_pltH PltH Pseudomonas sp. M18もPyoluteorinを産生する。 gene nameはP. fluorescens Pf-5と一致していない。 --- 配列から、pltHIJKN gene productsが典型的な3つの要素のABC export systemに組み込まれることが示唆される。 そのシステムは、 ・inner membrane ABC transporter PltIJK ・membrane fusion protein PltH ・outer membrane efflux protein PltN からなる。 pltH or pltI 欠陥mutantではPlt非産生。 pltHIJKN gene clusterの過剰発現でPlt産生増加。 pltHIJKN gene clusterの異種性発現で外因性Pltへの抵抗性あり。 外因性Pltは、Plt生合成gene clusterとABC transporter gene cluster pltHIJKN の両方の発現を転写レベルで誘導する。
- pltJ (Pyolu_00130, AF081920 24462-26231, +): putative ABC transporter ATP-binding protein. type I secretion system; 4.3 transport
  note: putative ATP-binding cassette of ABC transporter
  PMID 16269724: Reciprocal regulation of pyoluteorin production with membrane transporter gene expression in Pseudomonas fluorescens Pf-5. (Appl Environ Microbiol. , 2005) Curator's comment: pyoluteorin生合成clusterの3'側 pltZ-orf1についての論文 pltJ: cytoplasmic ATP-binding cassette of ABC transporter pltI or pltJ mutantでpyoluteorin産生は非常に減るが、細胞内部のpyoluterin蓄積が比例して増えるわけではなかった。 よってpyoluteorinの独占的なexporterではなさそう。 pltI and pltJの転写は外因性pyoluteorinによって拡大する。 Related Reference ACC Q4VWC9 PmId PMID 16581203: Identification and characterization of a putative ABC transporter PltHIJKN required for pyoluteorin production in Pseudomonas sp. M18. (Gene. , 2006) Curator's comment: 4th(Q4VWC9) 76%, 0.0 Pseudomonas sp. M18_pltI ATP-binding protein Pseudomonas sp. M18もPyoluteorinを産生する。 gene nameはP. fluorescens Pf-5と一致していない。 --- 配列から、pltHIJKN gene productsが典型的な3つの要素のABC export systemに組み込まれることが示唆される。 そのシステムは、 ・inner membrane ABC transporter PltIJK ・membrane fusion protein PltH ・outer membrane efflux protein PltN からなる。 pltH or pltI 欠陥mutantではPlt非産生。 pltHIJKN gene clusterの過剰発現でPlt産生増加。 pltHIJKN gene clusterの異種性発現で外因性Pltへの抵抗性あり。 外因性Pltは、Plt生合成gene clusterとABC transporter gene cluster pltHIJKN の両方の発現を転写レベルで誘導する。
- pltK (Pyolu_00140, AF081920 26235-27383, +): putative ABC transporter permease protein. type I secretion system; 4.3 transport
  note: predicted transmembrane subunit of ABC transporter
  PMID 16269724: Reciprocal regulation of pyoluteorin production with membrane transporter gene expression in Pseudomonas fluorescens Pf-5. (Appl Environ Microbiol. , 2005) Curator's comment: pyoluteorin生合成clusterの3'側 pltZ-orf1についての論文 pltK: transmembrane subunit of ABC transporter pltK and pltNは、ABC transporterのtransmembrane domain subunitsのコンセンサス配列に似ている。6TMSs。 Related Reference ACC Q4VWC8 PmId PMID 16581203: Identification and characterization of a putative ABC transporter PltHIJKN required for pyoluteorin production in Pseudomonas sp. M18. (Gene. , 2006) Curator's comment: 4th(Q4VWC8) 83%, 1e-175 Pseudomonas sp. M18_pltJ Inner membrane permease protein Pseudomonas sp. M18もPyoluteorinを産生する。 gene nameはP. fluorescens Pf-5と一致していない。 --- 配列から、pltHIJKN gene productsが典型的な3つの要素のABC export systemに組み込まれることが示唆される。 そのシステムは、 ・inner membrane ABC transporter PltIJK ・membrane fusion protein PltH ・outer membrane efflux protein PltN からなる。 pltH or pltI 欠陥mutantではPlt非産生。 pltHIJKN gene clusterの過剰発現でPlt産生増加。 pltHIJKN gene clusterの異種性発現で外因性Pltへの抵抗性あり。 外因性Pltは、Plt生合成gene clusterとABC transporter gene cluster pltHIJKN の両方の発現を転写レベルで誘導する。
- pltN (Pyolu_00150, AF081920 27388-28506, +): putative ABC transporter permease protein. type I secretion system; 4.3 transport
  note: predicted transmembrane subunit of ABC transporter
  PMID 16269724: Reciprocal regulation of pyoluteorin production with membrane transporter gene expression in Pseudomonas fluorescens Pf-5. (Appl Environ Microbiol. , 2005) Curator's comment: pyoluteorin生合成clusterの3'側 pltZ-orf1についての論文 pltN: transmembrane subunit of ABC transporter pltK and pltNは、ABC transporterのtransmembrane domain subunitsのコンセンサス配列に似ている。 Related Reference ACC Q4VWC7 PmId PMID 16581203: Identification and characterization of a putative ABC transporter PltHIJKN required for pyoluteorin production in Pseudomonas sp. M18. (Gene. , 2006) Curator's comment: 3rd(Q4VWC7) 80%, 1e-164 Pseudomonas sp. M18_pltK Inner membrane permease protein Pseudomonas sp. M18もPyoluteorinを産生する。 gene nameはP. fluorescens Pf-5と一致していない。 --- 配列から、pltHIJKN gene productsが典型的な3つの要素のABC export systemに組み込まれることが示唆される。 そのシステムは、 ・inner membrane ABC transporter PltIJK ・membrane fusion protein PltH ・outer membrane efflux protein PltN からなる。 pltH or pltI 欠陥mutantではPlt非産生。 pltHIJKN gene clusterの過剰発現でPlt産生増加。 pltHIJKN gene clusterの異種性発現で外因性Pltへの抵抗性あり。 外因性Pltは、Plt生合成gene clusterとABC transporter gene cluster pltHIJKN の両方の発現を転写レベルで誘導する。
- pltO (Pyolu_00160, AF081920 28518-30014, +): putative outer membrane protein. type I secretion system; 4.3 transport
  note: predicted TolC-type outer membrane efflux protein
  PMID 16269724: Reciprocal regulation of pyoluteorin production with membrane transporter gene expression in Pseudomonas fluorescens Pf-5. (Appl Environ Microbiol. , 2005) Curator's comment: pyoluteorin生合成clusterの3'側 pltZ-orf1についての論文 pltO: outer membrane protein or channel TolC-type outer membrane efflux proteinのためのコンセンサスモデルに、PltOのAA配列はマッチする。 PltOを構成する2つのrepeatはどちらもこのprotein familyのコンセンサス配列にマッチする。 N末にtransmembrane domainが予測され、膜局在が考えられる。 Related Reference ACC Q4VWC6 PmId PMID 16581203: Identification and characterization of a putative ABC transporter PltHIJKN required for pyoluteorin production in Pseudomonas sp. M18. (Gene. , 2006) Curator's comment: 4th(Q4VWC6) 58%, 1e-157 Pseudomonas sp. M18_pltN Outer membrane channel protein Pseudomonas sp. M18もPyoluteorinを産生する。 gene nameはP. fluorescens Pf-5と一致していない。 --- 配列から、pltHIJKN gene productsが典型的な3つの要素のABC export systemに組み込まれることが示唆される。 そのシステムは、 ・inner membrane ABC transporter PltIJK ・membrane fusion protein PltH ・outer membrane efflux protein PltN からなる。 pltH or pltI 欠陥mutantではPlt非産生。 pltHIJKN gene clusterの過剰発現でPlt産生増加。 pltHIJKN gene clusterの異種性発現で外因性Pltへの抵抗性あり。 外因性Pltは、Plt生合成gene clusterとABC transporter gene cluster pltHIJKN の両方の発現を転写レベルで誘導する。
- pltP (Pyolu_00170, AF081920 30080-30685, +): hypothetical protein. 5.4 hypothetical protein
  note: predicted LysE-type outer membrane channel
  PMID 16269724: Reciprocal regulation of pyoluteorin production with membrane transporter gene expression in Pseudomonas fluorescens Pf-5. (Appl Environ Microbiol. , 2005) Curator's comment: pyoluteorin生合成clusterの3'側 pltZ-orf1についての論文 pltP: LysE-type outer membrane channel PltPはLysE-type export proteinのコンセンサスパターンに似ている。 prototypical LysE translocatorと同じ6TMSsが予測されている。
- Pyolu_00180 (AF081920 32668-31523, -): putative oxidoreductase. 5.1 general function

PKS Type: PKS-NRPS hybrid
Starter Unit: L-proline
Chain Length: 3
Sugar Unit: none
Classification: Pyrrole Antibiotic
Activity: Antibacterial, Antifungal
Composition: C11H7Cl2NO3, Pyoluteorin

References
Identification and sequence analysis of the genes encoding a polyketide synthase required for pyoluteorin biosynthesis in Pseudomonas fluorescens Pf-5. Nowak-Thompson B, Gould SJ, Loper JE. Gene. 204 (1997) 17-24, PMID 9434161
Characterization of the pyoluteorin biosynthetic gene cluster of Pseudomonas fluorescens Pf-5. Nowak-Thompson B, Chaney N, Wing JS, Gould SJ, Loper JE. J Bacteriol. 181 (1999) 2166-74, PMID 10094695
Conversion of L-proline to pyrrolyl-2-carboxyl-S-PCP during undecylprodigiosin and pyoluteorin biosynthesis. Thomas MG, Burkart MD, Walsh CT. Chem Biol. 9 (2002) 171-84, PMID 11880032
Dichlorination of a pyrrolyl-S-carrier protein by FADH2-dependent halogenase PltA during pyoluteorin biosynthesis. Dorrestein PC, Yeh E, Garneau-Tsodikova S, Kelleher NL, Walsh CT. Proc Natl Acad Sci U S A. 102 (2005) 13843-8, PMID 16162666
Reciprocal regulation of pyoluteorin production with membrane transporter gene expression in Pseudomonas fluorescens Pf-5. Brodhagen M, Paulsen I, Loper JE. Appl Environ Microbiol. 71 (2005) 6900-9, PMID 16269724
Structure and Substrate Sequestration in the Pyoluteorin Type II Peptidyl Carrier Protein PltL. Jaremko MJ, Lee DJ, Opella SJ, Burkart MD. J Am Chem Soc. 137 (2015) 11546-9, PMID 26340431
Crystal structure of halogenase PltA from the pyoluteorin biosynthetic pathway. Pang AH, Garneau-Tsodikova S, Tsodikov OV. J Struct Biol. 192 (2015) 349-57, PMID 26416533
The Rare Codon AGA Is Involved in Regulation of Pyoluteorin Biosynthesis in Pseudomonas protegens Pf-5. Yan Q, Philmus B, Hesse C, Kohen M, Chang JH, Loper JE. Front Microbiol. 7 (2016) 497, PMID 27148187